Caption: YAP is a 65KDa protein with several distinct domains or motifs. It has a proline-rich (P-rich) region at the N-terminal, two tandem WW domains in the middle followed by a Src homology domain 3 binding motif (SH3 BM) PVKQPPPLAP, a coiled-coil domain (CC), and a C-terminal capped by TWL sequence, a PDZ domain ligand. The N-terminal (aa 47-154 in human YAP2, shaded in blue) of YAP was mapped to be the TEAD family transcription factors interaction domain [], and the C-terminal of YAP (aa 292-488, shaded in pink) rich in serine, threonine, and acidic residues was shown to be a strong transcription activator []. The Lats phosphorylation and 14-3-3 binding critical S127 in human YAP2 and its equivalent in Yki and TAZ are also shown. The topology of Yki and TAZ are shown in similar fashion and the proteins are drawn in scale.
Paper: The Hippo-YAP pathway: new connections between regulation of organ size and cancer. Bin Zhao, et al. Curr Opin Cell Biol. ;20(6):638-646. PMC3296452, F2
Pathway figure: The Hippo-YAP pathway: new connections between regulation of organ size and cancer
